Receptor: Eph
Organism: Drosophila melanogaster

Ligands in cell-cell communication lists:
1. Ephrin: listed by FlyPhoneDB, FlyPhoneDB2; other; high rank; annotation
2. BthD (Selenoprotein BthD): listed by FlyPhoneDB2; other; low rank; prediction
3. CG18641: listed by FlyPhoneDB2; other; low rank; prediction
4. Drs (Drosomycin): listed by FlyPhoneDB2; other; low rank; prediction
5. Ilp5 (Insulin-like peptide 5): listed by FlyPhoneDB2; other; low rank; prediction
6. Meltrin: listed by FlyPhoneDB2; other; moderate rank; prediction
7. bnl: listed by FlyPhoneDB2; other; low rank; prediction